MNXR132763: long-chain-acyl-CoA dehydrogenase

Reaction: dodecanoyl-CoA (MNXM1092909) + Acceptor (MNXM8975) = Reduced acceptor (MNXM1102420) + (2E)-dodecenoyl-CoA (MNXM1104661)
Not balanced or not checked.
EC numbers: 1.3.8.8 (long-chain-acyl-CoA dehydrogenase)

The same reaction in each source database:
- SABIO-RK 6507: Lauroyl-CoA + Acceptor = 2-trans-Dodecenoyl-CoA + Reduced acceptor
